Relations between molecules in a Homo sapiens pathway from INOH.
Pathway Commons derived these pairs by rule from the database's reactions. Any PMIDs belong to those reactions, and may not test the pair. Where INOH names a whole class, such as kinases, every member is listed, tested or not.

- Each of Pyruvic acid, glycine is consumed under control of AGXT, AGXT2.
- glyoxylic acid is consumed under control of AGXT2; AGXT [PMID 1703535, 2363689, 3416563, 12899834, 15802217].
- L-alanine is consumed under control of AGXT2 [PMID 9038835, 9783918, 15240345]; AGXT [PMID 1703535, 9038835, 9783918].
- Each of Pyruvic acid, glycine is used to produce L-alanine, glyoxylic acid.
- glyoxylic acid is used to produce Pyruvic acid, glycine.
- L-alanine is used to produce Pyruvic acid; glycine [PMID 1703535, 9038835, 9783918, 15240345].
- AGXT controls production of Pyruvic acid, glyoxylic acid; glycine [PMID 1703535, 9038835, 9783918]; L-alanine [PMID 9783918, 10960483].
- AGXT2 controls production of L-alanine, Pyruvic acid, glyoxylic acid; glycine [PMID 9038835, 9783918, 15240345].
- Pyruvic acid reacts with glycine.
- glyoxylic acid reacts with L-alanine.

Genes (2): AGXT, AGXT2
Small molecules (4): L-alanine; Pyruvic acid; glycine; glyoxylic acid

Pathway: L-Alanine + Glyoxylic acid = Pyruvic acid + Glycine ( Glycine and Serine metabolism )